Glycan: Pseudomonas aeruginosa O6a,6c O-antigen
KEGG glycan G11621
Also called: (GalANAc6N)1 (GalANFormyl)1 (LRha)1 (QuiNAc)1 (*)2

## Properties
- Composition: (GalANAc6N)1 (GalANFormyl)1 (LRha)1 (QuiNAc)1 (*)2

## Comment
- GalAN: 2-amino-2-deoxygalacturonic acid
- QuiN: 2-amino-2,6-dideoxy-glucose

## Cross-references
- GlyTouCan: G89473ZX

## References
- Bystrova OV et al. Structural studies on the core and the O-polysaccharide repeating unit of Pseudomonas aeruginosa immunotype 1 lipopolysaccharide. Eur J Biochem 269:2194-203 (2002) PMID:11985598
